Caption: The proposed catalytic pathway for cyt P450-catalyzed metabolic reactions [,].
Paper: Screening Genotoxicity Chemistry with Microfluidic Electrochemiluminescent Arrays. Itti Bist, et al. Sensors (Basel). 2017 May;17(5):1008. PMC5469531, S1
Pathway figure: The proposed catalytic pathway for cyt P450-catalyzed metabolic reactions
